Caption: Overview of photosynthetic electron transport pathways in the chloroplast. Linear electron flow requires photosystems (PS) I and II working in series, leading to electron transfer from water to NADP+ to generate NADPH as reducing power. This involves electron transfer from PS II to PS I via plastoquinone (PQ), the cytochrome b6f complex (Cyt b6f), and plastocyanin (PC) as redox carriers. At the stromal side of PS I, electrons are subsequently donated to ferredoxin (Fdx), which functions as a mobile electron carrier distributing electrons to NADP+via Fdx-NADP-reductase (FNR) to produce NADPH or directly to specific processes located in the stroma, such as S and N assimilation, biosynthetic pathways, and reactions involved in chloroplast redox regulation, catalyzed by Fdx-Trx-reductase (FTR) and thioredoxins (Trxs). NADPH produced by FNR is used by the carbon fixation cycle and various biosynthetic processes as a reductant and by NADPH-dependent Trx-reductase C (NTRC) for redox regulation. In the thyllakoid membrane, proton-gradient-regulation-like protein 1 (PGRL1) acts as an Fdx-PQ reductase in cyclic electron flow, reintroducing electrons from Fdx into the electron transport chain, as indicated by the dotted line (). A second pathway for cyclic electron flow around PS I involving a NADH oxidase-like complex is not shown for clarity. Under conditions of acceptor limitation of PS I, electrons from PS I will photoreduce oxygen to reactive oxygen species (ROS). To see this illustration in color, the reader is referred to the web version of this article at www.liebertpub.com/ars
Paper: Metabolic Control of Redox and Redox Control of Metabolism in Plants. Peter Geigenberger, et al. Antioxid Redox Signal. 2014 Sep 20;21(9):1389-1421. PMC4158967, F1
Pathway figure: Metabolic Control of Redox and Redox Control of Metabolism in Plants
